pyoluteorin transport system ATP-binding protein
KEGG ortholog K25189
Symbol: pltI

Functional classification
KEGG Orthology (KO) > Brite Hierarchies > Protein families: signaling and cellular processes > Transporters
Transporters > ABC transporters, prokaryotic type > ABC-2 type and other transporters > Pyoluteorin transporter

Cross-references
COG: COG1131
TC: 3.A.1.105.4

References
Huang X et al. Identification and characterization of a putative ABC transporter PltHIJKN required for pyoluteorin production in Pseudomonas sp. M18. Gene 376:68-78 (2006) doi:10.1016/j.gene.2006.02.009
